Pathway figure: MiR-146a-5p, targeting ErbB4, promotes 3T3-L1 preadipocyte differentiation through the ERK1/2/PPARG signaling pathway
Paper: MiR-146a-5p, targeting ErbB4, promotes 3T3-L1 preadipocyte differentiation through the ERK1/2/PPAR-γ signaling pathway. Yifen Wang, et al. Lipids Health Dis. 2022;21:54. PMC9202118, F5

Caption: Proposed model of miR-146a-5p’s promotion of 3T3-L1 preadipocyte differentiation into mature adipocytes
